Isopentenyl diphosphate biosynthesis via DXP pathway in Marinobacter nauticus (strain ATCC 700491 / DSM 11845 / VT8) (Marinobacter aquaeolei)

Class: Isoprenoid biosynthesis

Sub-pathway: isopentenyl diphosphate from 1-deoxy-D-xylulose 5-phosphate
Step 3 of 6: 4-diphosphocytidyl-2-C-methyl-D-erythritol kinase, gene ispE (Maqu_2364), UniProt A1U371, EC 2.7.1.148
  4-CDP-2-C-methyl-D-erythritol + ATP = 4-CDP-2-C-methyl-D-erythritol 2-phosphate + ADP + H(+) [RHEA:18437]
  Function: Catalyzes the phosphorylation of the position 2 hydroxy group of 4-diphosphocytidyl-2C-methyl-D-erythritol.
  Evidence for the pathway: by sequence model
Step 4 of 6: 2-C-methyl-D-erythritol 2,4-cyclodiphosphate synthase, gene ispF (Maqu_0924), UniProt A1TZ51, EC 4.6.1.12
  4-CDP-2-C-methyl-D-erythritol 2-phosphate = 2-C-methyl-D-erythritol 2,4-cyclic diphosphate + CMP [RHEA:23864]
  Cofactors: a divalent metal cation
  Function: Involved in the biosynthesis of isopentenyl diphosphate (IPP) and dimethylallyl diphosphate (DMAPP), two major building blocks of isoprenoid compounds. Catalyzes the conversion of 4-diphosphocytidyl-2-C-methyl-D-erythritol 2-phosphate (CDP-ME2P) to 2-C-methyl-D-erythritol 2,4-cyclodiphosphate (ME-CPP) with a corresponding release of cytidine 5-monophosphate (CMP).
  Evidence for the pathway: by sequence model
Step 5 of 6: 4-hydroxy-3-methylbut-2-en-1-yl diphosphate synthase (flavodoxin), gene ispG (Maqu_1127), UniProt A1TZQ0, EC 1.17.7.3
  (2E)-4-hydroxy-3-methylbut-2-enyl diphosphate + oxidized [flavodoxin] + H2O + 2 H(+) = 2-C-methyl-D-erythritol 2,4-cyclic diphosphate + reduced [flavodoxin] [RHEA:43604]
  Cofactors: [4Fe-4S] cluster
  Function: Converts 2C-methyl-D-erythritol 2,4-cyclodiphosphate (ME-2,4cPP) into 1-hydroxy-2-methyl-2-(E)-butenyl 4-diphosphate.
  Evidence for the pathway: by sequence model
Step 6 of 6: 4-hydroxy-3-methylbut-2-enyl diphosphate reductase, gene ispH (Maqu_0865), UniProt A1TYZ2, EC 1.17.7.4
  isopentenyl diphosphate + 2 oxidized [2Fe-2S]-[ferredoxin] + H2O = (2E)-4-hydroxy-3-methylbut-2-enyl diphosphate + 2 reduced [2Fe-2S]-[ferredoxin] + 2 H(+) [RHEA:24488]
  dimethylallyl diphosphate + 2 oxidized [2Fe-2S]-[ferredoxin] + H2O = (2E)-4-hydroxy-3-methylbut-2-enyl diphosphate + 2 reduced [2Fe-2S]-[ferredoxin] + 2 H(+) [RHEA:24825]
  Cofactors: [4Fe-4S] cluster
  Function: Catalyzes the conversion of 1-hydroxy-2-methyl-2-(E)-butenyl 4-diphosphate (HMBPP) into a mixture of isopentenyl diphosphate (IPP) and dimethylallyl diphosphate (DMAPP). Acts in the terminal step of the DOXP/MEP pathway for isoprenoid precursor biosynthesis.
  Evidence for the pathway: by sequence model
